SIGLEC9 (sialic acid binding Ig like lectin 9)
Homo sapiens, PhosphoSitePlus regulatory sites

Protein type: Membrane protein, integral; Receptor, misc.
UniProt: Q9Y336

Modified sites with a known effect (2):
- Y433 phosphorylation: VGEGELQyASLSFQM | process: transcription, inhibited; signaling pathway regulation | note: inhibits TLR4 signaling | PMID 33431669
- Y456 phosphorylation: QEATDTEySEIKIHR | process: transcription, inhibited; signaling pathway regulation | note: inhibits TLR4 signaling | PMID 33431669
